Organism: Actinobacillus pleuropneumoniae serotype 7 (strain AP76)

Sub-pathway: CDP-diacylglycerol from sn-glycerol 3-phosphate
Step 1 of 3: Glycerol-3-phosphate acyltransferase, gene plsB (APP7_1164), UniProt B3GXZ3, EC 2.3.1.15
  sn-glycerol 3-phosphate + an acyl-CoA = a 1-acyl-sn-glycero-3-phosphate + CoA [RHEA:15325]
  Location: Cell inner membrane; Peripheral membrane protein; Cytoplasmic side
  Evidence for the pathway: by sequence model

Pathway: CDP-diacylglycerol biosynthesis (phospholipid metabolism) in Actinobacillus pleuropneumoniae serotype 7 (strain AP76).
